A compound

[Properties]
* Formula: Br
* Exact mass: 78.9183
* Mol weight: 79.90

[Reactions]
* Bromochloromethane + H2O <=> Formaldehyde + this compound + Cl- + 2 H+ (R03523, EC 3.8.1.5)
* 2-Bromomaleylacetate + NADH + H+ <=> 2-Maleylacetate + NAD+ + this compound (R07781, EC 1.3.1.32)
* 4-Hydroxybenzoate + 2 NADPH + 2 this compound + 2 Oxygen + 4 H+ <=> 2,4-Dibromophenol + 2 NADP+ + CO2 + 4 H2O (R12013, EC 1.14.19.55)
* 4-Hydroxybenzoate + NADPH + this compound + Oxygen + 2 H+ <=> 3-Bromo-4-hydroxybenzoate + NADP+ + 2 H2O (R12015, EC 1.14.19.55)
* 3-Bromo-4-hydroxybenzoate + NADPH + this compound + Oxygen + 2 H+ <=> 2,4-Dibromophenol + NADP+ + CO2 + 2 H2O (R12016, EC 1.14.19.55)
* 3,4-Dihydroxybenzoate + 2 NADPH + 2 this compound + 2 Oxygen + 4 H+ <=> 3,5-Dibromobenzene-1,2-diol + 2 NADP+ + CO2 + 4 H2O (R12018, EC 1.14.19.55)
* 3,4-Dihydroxybenzoate + NADPH + this compound + Oxygen + 2 H+ <=> 3-Bromo-4,5-dihydroxybenzoate + NADP+ + 2 H2O (R12019, EC 1.14.19.55)
* 3-Bromo-4,5-dihydroxybenzoate + NADPH + this compound + Oxygen + 2 H+ <=> 3,5-Dibromobenzene-1,2-diol + NADP+ + CO2 + 2 H2O (R12020, EC 1.14.19.55)
* Pyrrole-2-carbonyl-[pcp] + FADH2 + this compound + Oxygen <=> 5-Bromo-1H-pyrrole-2-carbonyl-[peptidyl-carrier protein] + FAD + 2 H2O (R12027, EC 1.14.19.57)
* 5-Bromo-1H-pyrrole-2-carbonyl-[peptidyl-carrier protein] + FADH2 + this compound + Oxygen <=> 4,5-Dibromo-1H-pyrrole-2-carbonyl-[peptidyl-carrier protein] + FAD + 2 H2O (R12028, EC 1.14.19.57)
* 4,5-Dibromo-1H-pyrrole-2-carbonyl-[peptidyl-carrier protein] + FADH2 + this compound + Oxygen <=> 3,4,5-Tribromo-1H-pyrrole-2-carbonyl-[peptidyl-carrier protein] + FAD + 2 H2O (R12029, EC 1.14.19.57)
* Pyrrole-2-carbonyl-[pcp] + 3 FADH2 + 3 this compound + 3 Oxygen <=> 3,4,5-Tribromo-1H-pyrrole-2-carbonyl-[peptidyl-carrier protein] + 3 FAD + 6 H2O (R12030, EC 1.14.19.57)

Name of this compound: Bromide
KEGG compound C01324
Also called: Br-

[Cross-references]
* CAS: 24959-67-9
* PubChem: 4536
* ChEBI: 15858
* PDB-CCD: BR[PDBj]
* NIKKAJI: J44.422G
